SynGO synapse annotation of Rpl4
Organism: Mus musculus
Type: Gene Ontology causal activity model
Rationale: 18/5/2018 Pim rule: NAS_CPLX_1 rationale: Ribosomes are present in the axonal compartment (Fig.1, RL22 used as marker protein using the RiboTag mouse line; electron and fluorescence microscopy) and protein translation is shown to occur in this compartment (PMID:27321671). RL4 is a generally accepted constituent of the ribosome. No functions of RL4 are known independent from the ribosomal complex. Inference to term "translation (GO:0006412)" occurs_in "presynapse (GO:0098793)" is trivial. C_ref CC: SynGO ID #1681 ("presynaptic ribosome") P_inf CC: SynGO ID #1634 P_inf CC additional: - Bayes et al.(2012), PMID:23071613, TableS1, prep:psd - Collins et al.(2006), PMID:16635246, consensus, prep:psd - Distler et al.(2014), PMID:25211037, Table S1, prep:synapse Complex membership: RL4 protein is a fixed member of the 60S ribosomal subunit complex. - Shown in crystal structure (PMID:28138070, see Fig.1, name: uL4) - GO annotations to "structural constituent of ribosome (GO:0003735)" (ISO and IEA). Experimental description: Briefly adult mouse brains (2-16 months, 20 animals, 10 g wet weight) were homogenized ... p. 915
Gene products: Rpl4

Annotated activities:
1. activity of Rpl4 [PMID 16452087]
   part of: translation at presynapse [PMID 16452087]